Allopurinol
Homo sapiens, Comparative Toxicogenomics Database, MeSH D000493

Allopurinol results in increased expression of mRNA:
- ATF6, DDIT3, ERN1, HSPA5 (PMID 32535746)
- ACOX1, CYP4A11 (PMID 33749747)
- CCL2, TNF (PMID 26641773)
- CXCL8, HMOX1 (PMID 25091725)
- FOS (PMID 12730611)

Allopurinol results in decreased expression of mRNA:
- ANGPTL3, APOB, APOC3, CD36, MTTP, P4HB (PMID 32535746)
- TMPRSS2 (PMID 32808185)

Allopurinol results in decreased secretion of protein:
- APOB, APOC3 (PMID 32535746)

Allopurinol results in increased phosphorylation of protein:
- MAPK1, MAPK3 (PMID 26641773)

Allopurinol results in increased expression of protein:
- PPARA (PMID 33749747)

Allopurinol results in decreased activity of protein:
- XDH (PMID 19933411)

Interactions in context:
- ursodoxicoltaurine inhibits the reaction [Allopurinol results in decreased secretion of APOB protein] (PMID 32535746)
- Allopurinol inhibits the reaction [Glucose results in increased expression of CASP1 protein] (PMID 23647015)
- Allopurinol inhibits the reaction [[IFNG protein co-treated with TNF protein] results in increased secretion of CCL17 protein] (PMID 28949055)
- Allopurinol inhibits the reaction [TNF protein results in increased expression of CCL17 mRNA] (PMID 28949055)
- Allopurinol inhibits the reaction [[Fructose co-treated with Uric Acid] results in increased secretion of CCL2 protein] (PMID 19158351)
- Allopurinol inhibits the reaction [Fructose results in increased secretion of CCL2 protein] (PMID 19158351)
- pyrazolanthrone inhibits the reaction [Allopurinol results in increased expression of CCL2 mRNA] (PMID 26641773)
- SB 203580 inhibits the reaction [Allopurinol results in increased expression of CCL2 mRNA] (PMID 26641773)
- U 0126 inhibits the reaction [Allopurinol results in increased expression of CCL2 mRNA] (PMID 26641773)
- Allopurinol inhibits the reaction [[IFNG protein co-treated with TNF protein] results in increased secretion of CCL22 protein] (PMID 28949055)
- Allopurinol inhibits the reaction [TNF protein results in increased expression of CCL22 mRNA] (PMID 28949055)
- Allopurinol inhibits the reaction [nickel chloride results in decreased expression of CDH1 protein] (PMID 22648416)
- Allopurinol inhibits the reaction [vanadium pentoxide results in increased expression of CXCL10 mRNA] (PMID 18322232)
- pyrazolanthrone inhibits the reaction [Allopurinol results in increased expression of CXCL8 mRNA] (PMID 26641773)
- U 0126 inhibits the reaction [Allopurinol results in increased expression of CXCL8 mRNA] (PMID 26641773)
- Allopurinol inhibits the reaction [Glucose results in increased expression of FASN protein] (PMID 23647015)
- Allopurinol inhibits the reaction [nickel chloride results in increased expression of FN1 protein] (PMID 22648416)
- HLA-B gene polymorphism results in increased susceptibility to Allopurinol (PMID 15743917)
- Allopurinol inhibits the reaction [Cadmium Chloride results in increased expression of HMOX1 protein] (PMID 22659318)
- Allopurinol inhibits the reaction [Raloxifene Hydrochloride results in increased expression of HMOX1 mRNA] (PMID 20888885)
- Allopurinol inhibits the reaction [vanadium pentoxide results in increased expression of IFNB1 mRNA] (PMID 18322232)
- Allopurinol inhibits the reaction [[IFNG protein co-treated with TNF protein] results in increased phosphorylation of RELA protein] (PMID 28949055)
- Allopurinol inhibits the reaction [Glucose results in increased expression of IL1B protein] (PMID 23647015)
- U 0126 inhibits the reaction [Allopurinol results in increased phosphorylation of MAPK1 protein] (PMID 26641773)
- Allopurinol inhibits the reaction [Hydrogen Peroxide results in increased phosphorylation of MAPK14 protein] (PMID 15650392)
- U 0126 inhibits the reaction [Allopurinol results in increased phosphorylation of MAPK3 protein] (PMID 26641773)
- Allopurinol inhibits the reaction [Acrolein results in increased expression of MMP9 protein] (PMID 19371603)
- Allopurinol inhibits the reaction [Glucose results in increased expression of NLRP3 protein] (PMID 23647015)
- Allopurinol inhibits the reaction [Glucose results in increased expression of NR1H3 protein] (PMID 23647015)
- Allopurinol inhibits the reaction [Glucose results in decreased expression of PPARA protein] (PMID 23647015)
- Allopurinol inhibits the reaction [Glucose results in increased expression of PYCARD protein] (PMID 23647015)
- SLC22A7 protein results in increased transport of Allopurinol (PMID 15901346)
- Allopurinol inhibits the reaction [Glucose results in increased expression of SREBF1 protein] (PMID 23647015)
- Allopurinol inhibits the reaction [Glucose results in increased expression of SREBF2 protein] (PMID 23647015)
- Allopurinol inhibits the reaction [vanadium pentoxide results in increased phosphorylation of STAT1 protein] (PMID 18322232)
- U 0126 inhibits the reaction [Allopurinol results in increased expression of TNF mRNA] (PMID 26641773)
- Allopurinol inhibits the reaction [Glucose results in increased expression of TXNIP protein] (PMID 23647015)

Effects on cell and tissue processes:
- Allopurinol inhibits the reaction [3-Hydroxyanthranilic Acid results in increased apoptotic process], in U937 Cells (PMID 11392499)
- Allopurinol affects ATP metabolic process, in Liver, Cell Line, Tumor (PMID 32535746)
- [Allopurinol affects ATP metabolic process] which results in decreased abundance of Adenosine Triphosphate, in Liver, Cell Line, Tumor (PMID 32535746)
- Allopurinol results in decreased cell growth, in Monocytes, Cell Line (PMID 25091725)
- Allopurinol results in decreased cellular metabolic process, in Liver, Cell Line, Tumor (PMID 32535746)
- Allopurinol results in increased fatty acid oxidation, in Liver, Cell Line, Tumor, Mitochondria (PMID 32535746)
- [Allopurinol results in increased fatty acid oxidation] which results in increased oxidation of Palmitic Acid, in Liver, Cell Line, Tumor, Mitochondria (PMID 32535746)
- Allopurinol affects lipid biosynthetic process, in Liver, Cell Line, Tumor (PMID 32535746)
- [Allopurinol affects lipid biosynthetic process] which results in decreased abundance of Lipids, in Liver, Cell Line, Tumor (PMID 32535746)
- Allopurinol results in increased neutral lipid biosynthetic process, in Liver, Cell Line, Tumor (PMID 32535746)
- Allopurinol results in increased neutral lipid biosynthetic process, in Hepatocytes, Cells, Cultured (PMID 32535746)
- Allopurinol inhibits the reaction [Glucose results in increased positive regulation of reactive oxygen species biosynthetic process], in Hep G2 Cells (PMID 23647015)
